A drug

Properties
  Formula: C29H33ClN2O3
  Exact mass: 492.2180
  Mol weight: 493.03

Efficacy
  Antidiarrheal, Antiperistaltic, Opioid receptor agonist

Targets
  OPRM1
  OPRD1
  OPRK1

Pathways of the targets
  Neuroactive ligand-receptor interaction (hsa04080)

Metabolism
  Enzyme: CYP3A4, CYP2C8
  Transporter: ABCB1

Class
  Neuropsychiatric agent
  DG01564  Opioid receptor agonist
  Metabolizing enzyme substrate
  DG02918  CYP2C8 substrate
  DG01633  CYP3A/CYP3A4 substrate
  DG02913  CYP3A4 substrate
  Transporter substrate
  DG01665  ABCB1 substrate

This drug is Loperamide oxide (INN).
KEGG drug D07113

Classification
  Anatomical Therapeutic Chemical (ATC) classification > A ALIMENTARY TRACT AND METABOLISM > A07 ANTIDIARRHEALS, INTESTINAL ANTIINFLAMMATORY/ANTIINFECTIVE AGENTS > A07D ANTIPROPULSIVES > A07DA Antipropulsives > A07DA05 Loperamide oxide
  Drug groups > Neuropsychiatric agent > DG01564  Opioid receptor agonist > DG00092  Loperamide
  Drug groups > Metabolizing enzyme substrate > DG02918  CYP2C8 substrate > DG00092  Loperamide
  Drug groups > Metabolizing enzyme substrate > DG01633  CYP3A/CYP3A4 substrate > DG02913  CYP3A4 substrate > DG00092  Loperamide
  Drug groups > Transporter substrate > DG01665  ABCB1 substrate > DG00092  Loperamide
  Target-based classification of drugs > G Protein-coupled receptors > Rhodopsin family > Opioid > OPRM1
  Target-based classification of drugs > G Protein-coupled receptors > Rhodopsin family > Opioid > OPRK1
  Target-based classification of drugs > G Protein-coupled receptors > Rhodopsin family > Opioid > OPRD1
  Drug metabolizing enzymes and transporters [br08309.html] > Drug metabolizing enzymes
  Drug metabolizing enzymes and transporters [br08309.html] > Drug transporters

Comment
  ATC code: A07DA05
  Chemical structure group: DG00092
  Product (DG00092): D00729<JP/US>

Cross-references
  CAS: 106900-12-3
  PubChem: 51091452
  LigandBox: D07113
